Berzins2022 - Crypthecodinium cohnii medium scale model (BioModels MODEL2112300001): Ascorbate and aldarate metabolism
Organism: Crypthecodinium cohnii
2 reactions.

- NAD+ + 2 Ascorbate ⇌ NADH + H+ + 2 Monodehydroascorbate in the cytoplasm. NADH:monodehydroascorbate oxidoreductase (EC 1.6.5.4), no gene assigned. Rhea 14584; KEGG R00095. Included by getKEGGModelForOrganism (using HMMs)
- Hydrogen peroxide + 2 Ascorbate ⇌ 2 H2O + 2 Monodehydroascorbate in the cytoplasm. L-ascorbate peroxidase (EC 1.11.1.11), no gene assigned. Rhea 30266; KEGG R09540. Included by getKEGGModelForOrganism (using HMMs)